Possible Homo sapiens genes, matched automatically to the figure's text: TF, EGFR, MST1, SAV1, TSC1, MTOR, CGAS, XPO1, ATM, ATR, CCNH, CDK7, CDK1, WEE1, MYT1

Caption: Novel molecular targets in endometrial cancer (EC). Numerous pathways are involved in EC and they have become targets of interest in the development of current therapies. Different agents have been studied alone or in combination approaches to target cross-talk pathways including PI3K/AKT/mTOR, HER2, DNA damage response pathway, hormone receptors, cancer microenvironment (ie immune cells, cytokines, angiogenic factors, growth factors), and metabolic vulnerabilities and improve drug delivery by leveraging cancer cell surface antigens. A deepened understanding of the molecular subtypes of EC, genomic diversity and oncogenic drivers will improve translational research and derive in recognition of mechanisms of resistance and molecularly driven therapy.16 Created with Biorender.com
Paper: Novel Molecular Targets in Endometrial Cancer: Mechanisms and Perspectives for Therapy. Pamela Soberanis Pina, et al. Biologics. 2024;18(NA). PMC10962462, F2
Pathway figure: Novel molecular targets in endometrial cancer (EC)
